2,2',3,5',6-pentachlorobiphenyl
Oryctolagus cuniculus, Comparative Toxicogenomics Database, MeSH C032904

2,2',3,5',6-pentachlorobiphenyl results in increased activity of protein:
- RYR1 (PMID 16411661)

Interactions in context:
- 2,2',3,5',6-pentachlorobiphenyl analog affects the folding of and affects the stability of and affects the activity of RYR1 protein (PMID 24014653)
- 2,2',3,5',6-pentachlorobiphenyl analog affects the reaction [Ryanodine binds to RYR1 protein] (PMID 24014653)
